Malonyl-CoA biosynthesis in Beijerinckia indica subsp. indica (strain ATCC 9039 / DSM 1715 / NCIMB 8712)

Class: Lipid metabolism

Sub-pathway: malonyl-CoA from acetyl-CoA
Step 1 of 1: Acetyl-coenzyme A carboxylase carboxyl transferase subunit alpha, gene accA (Bind_2918), UniProt B2IKU6, EC 2.1.3.15
  N(6)-carboxybiotinyl-L-lysyl-[protein] + acetyl-CoA = N(6)-biotinyl-L-lysyl-[protein] + malonyl-CoA [RHEA:54728]
  Location: Cytoplasm
  Function: Component of the acetyl coenzyme A carboxylase (ACC) complex. First, biotin carboxylase catalyzes the carboxylation of biotin on its carrier protein (BCCP) and then the CO(2) group is transferred by the carboxyltransferase to acetyl-CoA to form malonyl-CoA.
  Evidence for the pathway: by sequence model
Step 1 of 1: Acetyl-coenzyme A carboxylase carboxyl transferase subunit beta, gene accD (Bind_1987), UniProt B2IF45, EC 2.1.3.15
  N(6)-carboxybiotinyl-L-lysyl-[protein] + acetyl-CoA = N(6)-biotinyl-L-lysyl-[protein] + malonyl-CoA [RHEA:54728]
  Location: Cytoplasm
  Evidence for the pathway: by sequence model
